MNXR170455: reaction in the MetaNetX namespace

Reaction: 2 Fe(II)-[cytochrome b5] + 3beta-hydroxy-4beta-methyl-5alpha-cholest-7-ene-4alpha-carbaldehyde + O2 = 2 Fe(III)-[cytochrome b561] + 4alpha-carboxy-4beta-methyl-5alpha-cholest-7-ene-3beta-ol + H2O
Not balanced or not checked.

The same reaction in each source database:
- Rhea 55232: 3beta-hydroxy-4beta-methyl-5alpha-cholest-7-ene-4alpha-carbaldehyde + 2 Fe(II)-[cytochrome b5] + O2 + H(+) = 2 Fe(III)-[cytochrome b561] + 4alpha-carboxy-4beta-methyl-5alpha-cholest-7-ene-3beta-ol + H2O
